Pentose phosphate pathway in Acinetobacter baylyi (strain ATCC 33305 / BD413 / ADP1)

Class: Carbohydrate degradation

Sub-pathway: D-ribose 5-phosphate from D-ribulose 5-phosphate (non-oxidative stage)
Step 1 of 1: Ribose-5-phosphate isomerase A, gene rpiA (ACIAD1358), UniProt Q6FCI6, EC 5.3.1.6
  aldehydo-D-ribose 5-phosphate = D-ribulose 5-phosphate [RHEA:14657]
  Evidence for the pathway: by sequence model
